Automatic matches of the figure's words to Homo sapiens gene names (unchecked): PAEP, SLC2A4RG, RASA1, RAB1A

Caption: Two models for the role of nucleotide cycling and factors that regulate it in Ypt/Rab-mediated vesicular transport, using Ypt1p as an example. (A) Conventional model (; ). In addition to GEFs and GAPs, two other factors that influence nucleotide cycling of Ypt/Rab proteins are GDI and GDI-dissociation factor (GDF). GDI is implicated in the recycling of Ypt/Rab proteins between membranes (; ), and GDFs are thought to function as receptors or chaperones for Ypt/Rab proteins (). Step I, recruitment of Ypt1p-GDP to the donor membrane by GDF and nucleotide exchange by GEF to yield Ypt1p-GTP are shown; Ypt1p-GTP is present on forming secretory vesicles. Step II, GTP hydrolysis is required or is coupled with fusion of secretory vesicles with the acceptor compartment. Step III, GDI recycles Ypt1p-GDP back to the donor membrane. (B) New model, based on this article and our previous work (; ). Step I, Ypt1p-GDP is recruited to the vesicle (or the donor membrane) by GDF. Step II, nucleotide exchange by GEF is coupled to vesicle fusion with the acceptor compartment. Step III, GTP hydrolysis occurs late in the pathway to generate Ypt1p-GDP, and GDI recycles Ypt1p-GDP for the next cycle. The important features that distinguish this model from the conventional model are the major role suggested for nucleotide exchange and the factor that mediates it (GEF), the minor role of GTP hydrolysis and GAP not in vesicle fusion but in Ypt1p recycling, and the suggested localization of these regulators. If GAP localizes to the plasma membrane, as shown here, it might have a role in GDI-mediated Ypt/Rab protein recycling (which is not required for Ypt1p function). In ypt1-Q67L mutant cells, when GTP hydrolysis is defective, Ypt1p-GTP might be recycled via a GDI-independent mechanism. If GAP localizes to the ER, it might be there to stimulate GTP hydrolysis by Ypt1p to allow better interaction with the GEF in the next cycle (see DISCUSSION).
Paper: Identification of Regulators for Ypt1 GTPase Nucleotide Cycling. Sara Jones, et al. Mol Biol Cell. 1998 Oct;9(10):2819-2837. PMC25556, F9
Pathway figure: Two models for the role of nucleotide cycling and factors that regulate it in Ypt/Rab-mediated vesicular transport, using Ypt1p as an example
